Relations of Homo sapiens PRDM12 in Comparative Toxicogenomics Database, through Pathway Commons
This database curates links between chemicals and genes. Its gene-to-gene pairs are inferred by rule, often only because both genes are linked to the same chemical, so the cited papers may not show a direct effect.

PRDM12 has its state changed by CXCL8 [PMID 25435355, 28238931]; HSPA1A [PMID 25435355, 31730894].
PRDM12 is affected by 5-aza-2'-deoxycytidine [PMID 27901495]; N(alpha)-methyl-L-tryptophan [PMID 31054353]; Resveratrol [PMID 23557933]; aflatoxin B1 [PMID 21641981, 30157460]; arsenite(3-) [PMID 23974009]; benzene-1,2,4-triol [PMID 24530881]; benzo[a]pyrene [PMID 25435355, 27901495, 30157460]; cadmium dichloride [PMID 26472689]; iron dichloride [PMID 35984750]; paracetamol [PMID 26690555]; progesterone [PMID 18070364]; urethane [PMID 28818685]; valproic acid [PMID 29154799].